RAD23A: pathway-derived functional interactions
Reactome functional interaction network. Organism: Homo sapiens.

- RAD23A is acted on by [expression control] MYC.
- RAD23A is functionally linked, without direction, to [same complex, shared input] ATXN3.